Transport reactions in Escherichia coli (part 1 of 9)
Subsystem of Kim2021 - Development of a Genome-Scale Metabolic Model and Phenome Analysis of the Probiotic Escherichia coli Strain Nissle 1917 (BioModels BIOMD0000001062), a genome-scale metabolic model of Escherichia coli. It holds 924 reactions and 476 genes.
The model assigns no subsystems; reactions are grouped by the KEGG pathway of their KEGG reaction, so a group may be only a fragment of its pathway.

reaction | equation | compartment | EC | gene rule | PMID
26DAHtex: Meso-2,6-Diaminoheptanedioate transport via diffusion (extracellular to periplasm) | Meso-2,6-Diaminoheptanedioate [extracellular space] <-> Meso-2,6-Diaminoheptanedioate [periplasm] | several | - | phoE [ECOLIN_RS01820] or ompF [ECOLIN_RS04920] or ompN [ECOLIN_RS08090] or ompC [ECOLIN_RS12935] | -
DAPabcpp: M-diaminopimelic acid ABC transport (periplasm) | Meso-2,6-Diaminoheptanedioate [periplasm] + ATP [cytosol] + H2O [cytosol] -> Meso-2,6-Diaminoheptanedioate [cytosol] + ADP [cytosol] + H+ [cytosol] + Phosphate [cytosol] | several | - | - | -
HCINNMtex: 3-hydroxycinnamic acid transport via diffusion (extracellular to periplasm) | 3-hydroxycinnamic acid [extracellular space] <-> 3-hydroxycinnamic acid [periplasm] | several | - | phoE [ECOLIN_RS01820] or ompF [ECOLIN_RS04920] or ompN [ECOLIN_RS08090] or ompC [ECOLIN_RS12935] | -
HCINNMt2rpp: 3-hydroxycinnamic acid transport via proton symport, reversible (periplasm) | 3-hydroxycinnamic acid [periplasm] + H+ [periplasm] <-> 3-hydroxycinnamic acid [cytosol] + H+ [cytosol] | several | - | - | -
HPPPNtex: 3-(3-hydroxyphenyl)propionate transport via diffusion (extracellular to periplasm) | 3-(3-hydroxy-phenyl)propionate [extracellular space] <-> 3-(3-hydroxy-phenyl)propionate [periplasm] | several | - | ompF [ECOLIN_RS04920] or ompN [ECOLIN_RS08090] or ompC [ECOLIN_RS12935] or phoE [ECOLIN_RS01820] | -
HPPPNt2rpp: 3-(3-hydroxyphenyl)propionate transport via proton symport, reversible (periplasm) | 3-(3-hydroxy-phenyl)propionate [periplasm] + H+ [periplasm] <-> 3-(3-hydroxy-phenyl)propionate [cytosol] + H+ [cytosol] | several | - | - | -
ACtex: Acetate transport via diffusion (extracellular to periplasm) | Acetate [extracellular space] <-> Acetate [periplasm] | several | - | phoE [ECOLIN_RS01820] or ompF [ECOLIN_RS04920] or ompN [ECOLIN_RS08090] or ompC [ECOLIN_RS12935] | -
ACt4pp: Na+/Acetate symport (periplasm) | Acetate [periplasm] + Sodium [periplasm] -> Acetate [cytosol] + Sodium [cytosol] | several | - | actP [ECOLIN_RS23540] | -
ACt2rpp: Acetate reversible transport via proton symport (periplasm) | Acetate [periplasm] + H+ [periplasm] <-> Acetate [cytosol] + H+ [cytosol] | several | - | satP [ECOLIN_RS00060] | -
ACALDtex: Acetaldehyde transport via diffusion (extracellular to periplasm) | Acetaldehyde [extracellular space] <-> Acetaldehyde [periplasm] | several | - | phoE [ECOLIN_RS01820] or ompF [ECOLIN_RS04920] or ompN [ECOLIN_RS08090] or ompC [ECOLIN_RS12935] | -
ACALDtpp: Acetaldehyde reversible transport (periplasm) | Acetaldehyde [periplasm] <-> Acetaldehyde [cytosol] | several | - | none (spontaneous) | -
ACMANAtex: N-acetyl-D-mannosamine transport via diffusion (extracellular to periplasm) | N-Acetyl-D-mannosamine [extracellular space] <-> N-Acetyl-D-mannosamine [periplasm] | several | - | ompC [ECOLIN_RS12935] or phoE [ECOLIN_RS01820] or ompF [ECOLIN_RS04920] or ompN [ECOLIN_RS08090] | -
ACMANAptspp: N-acetyl-D-mannosamine transport via PTS  (periplasm) | N-Acetyl-D-mannosamine [periplasm] + Phosphoenolpyruvate [cytosol] -> N-Acetyl-D-mannosamine 6-phosphate [cytosol] + Pyruvate [cytosol] | several | - | ptsH [ECOLIN_RS13875] and manY [ECOLIN_RS10115] and ptsI [ECOLIN_RS13880] and manX [ECOLIN_RS10110] and manZ [ECOLIN_RS10120] | -
PYRt2rpp: Pyruvate reversible transport via proton symport (periplasm) | Pyruvate [periplasm] + H+ [periplasm] <-> H+ [cytosol] + Pyruvate [cytosol] | several | - | - | -
ACMUMtex: N-acetylmuramate transport via diffusion (extracellular to periplasm) | N-Acetylmuramate [extracellular space] -> N-Acetylmuramate [periplasm] | several | - | phoE [ECOLIN_RS01820] or ompF [ECOLIN_RS04920] or ompN [ECOLIN_RS08090] or ompC [ECOLIN_RS12935] | -
ACMUMptspp: N-acetylmuramate transport via PEP:Pyr PTS (periplasm) | N-Acetylmuramate [periplasm] + Phosphoenolpyruvate [cytosol] -> N-acetylmuramate 6-phosphate [cytosol] + Pyruvate [cytosol] | several | - | crr [ECOLIN_RS13885] and ptsI [ECOLIN_RS13880] and ptsH [ECOLIN_RS13875] and murP [ECOLIN_RS13935] | -
GLUtex: L-glutamate transport via diffusion (extracellular to periplasm) | L-Glutamate [extracellular space] <-> L-Glutamate [periplasm] | several | - | phoE [ECOLIN_RS01820] or ompF [ECOLIN_RS04920] or ompN [ECOLIN_RS08090] or ompC [ECOLIN_RS12935] | -
GLUabcpp: L-glutamate transport via ABC system (periplasm) | ATP [cytosol] + L-Glutamate [periplasm] + H2O [cytosol] -> ADP [cytosol] + L-Glutamate [cytosol] + H+ [cytosol] + Phosphate [cytosol] | several | 3.6.3.21 | gltK [ECOLIN_RS03515] and gltI [ECOLIN_RS03525] and gltJ [ECOLIN_RS03520] and gltL [ECOLIN_RS03510] | -
GLUABUTt7pp: 4-aminobutyrate/glutamate antiport (periplasm) | 4-Aminobutanoate [cytosol] + L-Glutamate [periplasm] <-> 4-Aminobutanoate [periplasm] + L-Glutamate [cytosol] | several | - | gadC [ECOLIN_RS08560] | -
ABUTt2pp: 4-aminobutyrate transport in via proton symport (periplasm) | 4-Aminobutanoate [periplasm] + H+ [periplasm] -> 4-Aminobutanoate [cytosol] + H+ [cytosol] | several | - | gabP [ECOLIN_RS14850] | -
GLUt2rpp: L-glutamate transport via proton symport, reversible (periplasm) | L-Glutamate [periplasm] + H+ [periplasm] <-> L-Glutamate [cytosol] + H+ [cytosol] | several | - | gltP [ECOLIN_RS23590] | -
BIOMASS_Ec_iDK1463_core_59p80M: E. coli biomass objective function (iDK1463) - core - with 59.80 GAM estimate | 0.000223 10-Formyltetrahydrofolate [cytosol] + 2.6e-05 [2Fe-2S] iron-sulfur cluster [cytosol] + 0.000223 2-Octaprenyl-6-hydroxyphenol [cytosol] + 0.00026 [4Fe-4S] iron-sulfur cluster [cytosol] + 0.513689 L-Alanine [cytosol] + 0.000223 S-Adenosyl-L-methionine [cytosol] + 0.295792 L-Arginine [cytosol] + 0.241055 L-Asparagine [cytosol] + 0.241055 L-Aspartate [cytosol] + 2e-06 Biotin [cytosol] + 0.005205 Calcium [cytosol] + 0.005205 Chloride [cytosol] + 0.000576 CoA [cytosol] + 2.5e-05 Co2+ [cytosol] + 0.133508 CTP [cytosol] + 0.000709 Copper [cytosol] + 0.09158 L-Cysteine [cytosol] + 0.026166 DATP [cytosol] + 0.027017 DCTP [cytosol] + 0.027017 DGTP [cytosol] + 0.026166 DTTP [cytosol] + 0.000223 FAD [cytosol] + 0.006715 Fe2+ [cytosol] + 0.007808 Iron (Fe3+) [cytosol] + 0.26316 L-Glutamine [cytosol] + 0.26316 L-Glutamate [cytosol] + 0.612638 Glycine [cytosol] + 0.215096 GTP [cytosol] + 0.094738 L-Histidine [cytosol] + 0.290529 L-Isoleucine [cytosol] + 0.195193 Potassium [cytosol] + 0.019456 KDO(2)-lipid IV(A) [extracellular space] + 0.450531 L-Leucine [cytosol] + 0.343161 L-Lysine [cytosol] + 0.153686 L-Methionine [cytosol] + 0.008675 Magnesium [cytosol] + 0.000223 5,10-Methylenetetrahydrofolate [cytosol] + 0.000691 Manganese [cytosol] + 7e-06 Molybdate [cytosol] + 0.013894 Two disacharide linked murein units, pentapeptide crosslinked tetrapeptide (A2pm->D-ala) (middle of chain) [periplasm] + 0.001831 NAD+ [cytosol] + 0.000447 NADP+ [cytosol] + 0.013013 Ammonium [cytosol] + 0.000323 Nickel [cytosol] + 0.063814 Phosphatidylethanolamine (dihexadecanoyl, n-C16:0) [periplasm] + 0.075214 Phosphatidylethanolamine (dihexadec-9enoyl, n-C16:1) [periplasm] + 0.185265 L-Phenylalanine [cytosol] + 0.000223 Protoheme [cytosol] + 0.221055 L-Proline [cytosol] + 0.000223 Pyridoxal 5'-phosphate [cytosol] + 0.000223 Riboflavin [cytosol] + 0.215792 L-Serine [cytosol] + 0.000223 Siroheme [cytosol] + 0.004338 Sulfate [cytosol] + 9.8e-05 Succinyl-CoA [cytosol] + 0.000223 5,6,7,8-Tetrahydrofolate [cytosol] + 0.000223 Thiamine diphosphate [cytosol] + 0.253687 L-Threonine [cytosol] + 0.056843 L-Tryptophan [cytosol] + 0.137896 L-Tyrosine [cytosol] + 5.5e-05 Undecaprenyl diphosphate [cytosol] + 0.144104 UTP [cytosol] + 0.423162 L-Valine [cytosol] + 0.000341 Zinc [cytosol] + 59.9748 ATP [cytosol] + 54.4515 H2O [cytosol] -> 0.773903 Diphosphate [cytosol] + 59.8 ADP [cytosol] + 59.8 H+ [cytosol] + 59.7961 Phosphate [cytosol] | several | - | - | -
GLUt4pp: Na+/glutamate symport (periplasm) | L-Glutamate [periplasm] + Sodium [periplasm] -> L-Glutamate [cytosol] + Sodium [cytosol] | several | - | gltS [ECOLIN_RS20805] | -
GLYtex: Glycine transport via diffusion (extracellular to periplasm) | Glycine [extracellular space] <-> Glycine [periplasm] | several | - | phoE [ECOLIN_RS01820] or ompF [ECOLIN_RS04920] or ompN [ECOLIN_RS08090] or ompC [ECOLIN_RS12935] | -
GLYt2pp: Glycine transport in via proton symport (periplasm) | Glycine [periplasm] + H+ [periplasm] -> Glycine [cytosol] + H+ [cytosol] | several | - | cycA [ECOLIN_RS24450] | -
GLYtpp: Glycine transport via facillitated diffusion | Glycine [cytosol] <-> Glycine [periplasm] | several | - | glpF [ECOLIN_RS22615] | -
GLYALDtex: Glyceraldehyde transport via diffusion (extracellular to periplasm) | D-Glyceraldehyde [extracellular space] <-> D-Glyceraldehyde [periplasm] | several | - | phoE [ECOLIN_RS01820] or ompF [ECOLIN_RS04920] or ompN [ECOLIN_RS08090] or ompC [ECOLIN_RS12935] | -
GLYALDtpp: Glyceraldehyde facilitated diffusion (periplasm) | D-Glyceraldehyde [periplasm] <-> D-Glyceraldehyde [cytosol] | several | - | glpF [ECOLIN_RS22615] | -
GLYBtex: Glycine betaine transport via diffusion (extracellular to periplasm) | Glycine betaine [extracellular space] <-> Glycine betaine [periplasm] | several | - | phoE [ECOLIN_RS01820] or ompF [ECOLIN_RS04920] or ompN [ECOLIN_RS08090] or ompC [ECOLIN_RS12935] | -
GLYBabcpp: Glycine betaine transport via ABC system (periplasm) | ATP [cytosol] + Glycine betaine [periplasm] + H2O [cytosol] -> ADP [cytosol] + Glycine betaine [cytosol] + H+ [cytosol] + Phosphate [cytosol] | several | - | (osmF [ECOLIN_RS25495] and yehX [ECOLIN_RS25565] and yehY [ECOLIN_RS25570] and yehW [ECOLIN_RS12470]) or (proV [ECOLIN_RS14930] and proX [ECOLIN_RS14940] and proW [ECOLIN_RS14935]) | -
GLYBt3pp: Glycine betaine transport via proton antiport (periplasm) | Glycine betaine [cytosol] + H+ [periplasm] -> Glycine betaine [periplasm] + H+ [cytosol] | several | - | emrE [ECOLIN_RS11040] | -
GLYBt2pp: Glycine betaine transport via proton symport (periplasm) | Glycine betaine [periplasm] + H+ [periplasm] -> Glycine betaine [cytosol] + H+ [cytosol] | several | - | proP [ECOLIN_RS23790] | -
GLYBt2pp_copy2: Glycine betaine transport via proton symport (periplasm) | Glycine betaine [periplasm] + H+ [periplasm] <-> Glycine betaine [cytosol] + H+ [cytosol] | several | - | proP [ECOLIN_RS23790] | -
GLYBt2pp_copy1: Glycine betaine transport via proton symport (periplasm) | Glycine betaine [periplasm] + H+ [periplasm] -> Glycine betaine [cytosol] + H+ [cytosol] | several | - | proP [ECOLIN_RS23790] | -
GLYCtex: Glycerol transport via diffusion (extracellular to periplasm) | Glycerol [extracellular space] <-> Glycerol [periplasm] | several | - | phoE [ECOLIN_RS01820] or ompF [ECOLIN_RS04920] or ompN [ECOLIN_RS08090] or ompC [ECOLIN_RS12935] | -
GLYCtpp: Glycerol transport via channel (periplasm) | Glycerol [cytosol] <-> Glycerol [periplasm] | several | - | glpF [ECOLIN_RS22615] (can also be spontaneous) | -
GLYC3Ptex: Glycerol-3-phosphate transport via diffusion (extracellular to periplasm) | Glycerol 3-phosphate [extracellular space] <-> Glycerol 3-phosphate [periplasm] | several | - | phoE [ECOLIN_RS01820] or ompF [ECOLIN_RS04920] or ompN [ECOLIN_RS08090] or ompC [ECOLIN_RS12935] | -
GLYC3Pt6pp: Glycerol-3-phosphate : phosphate antiporter (periplasm) | Glycerol 3-phosphate [periplasm] + Phosphate [cytosol] -> Glycerol 3-phosphate [cytosol] + Phosphate [periplasm] | several | - | glpT [ECOLIN_RS13060] | -
GLYC3Pabcpp: Sn-Glycerol 3-phosphate transport via ABC system (periplasm) | ATP [cytosol] + Glycerol 3-phosphate [periplasm] + H2O [cytosol] -> ADP [cytosol] + Glycerol 3-phosphate [cytosol] + H+ [cytosol] + Phosphate [cytosol] | several | 3.6.3.20 | ugpA [ECOLIN_RS19740] and ugpE [ECOLIN_RS19735] and ugpB [ECOLIN_RS19745] and ugpC [ECOLIN_RS19730] | -
GLYCLTtex: Glycolate transport via diffusion (extracellular to periplasm) | Glycolate [extracellular space] <-> Glycolate [periplasm] | several | - | phoE [ECOLIN_RS01820] or ompF [ECOLIN_RS04920] or ompN [ECOLIN_RS08090] or ompC [ECOLIN_RS12935] | -
GLYCLTt4pp: Glycolate transport via sodium symport (periplasm) | Glycolate [periplasm] + Sodium [periplasm] -> Glycolate [cytosol] + Sodium [cytosol] | several | - | actP [ECOLIN_RS23540] | -
GLYCLTt2rpp: Glycolate transport via proton symport, reversible (periplasm) | Glycolate [periplasm] + H+ [periplasm] <-> Glycolate [cytosol] + H+ [cytosol] | several | - | lldP [ECOLIN_RS20570] or glcA [ECOLIN_RS17115] | -
GTPtex: GTP transport via diffusion (extracellular to periplasm) | GTP [extracellular space] <-> GTP [periplasm] | several | - | ompN [ECOLIN_RS08090] or ompC [ECOLIN_RS12935] or phoE [ECOLIN_RS01820] or ompF [ECOLIN_RS04920] | -
GUAtex: Guanine transport via diffusion (extracellular to periplasm) | Guanine [extracellular space] <-> Guanine [periplasm] | several | - | tsx [ECOLIN_RS02490] | -
GUAtpp: Guanine transport via diffusion (periplasm) | Guanine [periplasm] <-> Guanine [cytosol] | several | - | ghxQ [ECOLIN_RS16070] or ghxP [ECOLIN_RS23515] | -
GUAt2pp: Guanine transport in via proton symport (periplasm) | Guanine [periplasm] + H+ [periplasm] -> Guanine [cytosol] + H+ [cytosol] | several | - | xanP [ECOLIN_RS20810] | -
Htex: Proton transport via diffusion (extracellular to periplasm) | H+ [extracellular space] <-> H+ [periplasm] | several | - | phoE [ECOLIN_RS01820] or ompF [ECOLIN_RS04920] or ompN [ECOLIN_RS08090] or ompC [ECOLIN_RS12935] | -
H2tex: Hydrogen transport via diffusion (extracellular to periplasm) | Hydrogen [extracellular space] <-> Hydrogen [periplasm] | several | - | phoE [ECOLIN_RS01820] or ompF [ECOLIN_RS04920] or ompN [ECOLIN_RS08090] or ompC [ECOLIN_RS12935] | -
H2tpp: Hydrogen transport diffusion (periplasm) | Hydrogen [periplasm] <-> Hydrogen [cytosol] | several | - | none (spontaneous) | -
HYD2pp: Hydrogenase (menaquinone8: 2 protons) (periplasm) | Hydrogen [cytosol] + 2 H+ [cytosol] + Menaquinone 8 [cytosol] -> 2 H+ [periplasm] + Menaquinol 8 [cytosol] | several | - | (hyaB [ECOLIN_RS05115] and hyaC [ECOLIN_RS05120] and hyaA [ECOLIN_RS05110]) or (hybC [ECOLIN_RS17250] and hybO [ECOLIN_RS17265] and hybA [ECOLIN_RS17260] and hybB [ECOLIN_RS17255]) | -
NO3R2pp: Nitrate reductase (Menaquinol-8) (periplasm) | Nitrate [cytosol] + 2 H+ [cytosol] + Menaquinol 8 [cytosol] -> H2O [cytosol] + 2 H+ [periplasm] + Menaquinone 8 [cytosol] + Nitrite [cytosol] | several | - | (narY [ECOLIN_RS08470] and narZ [ECOLIN_RS08475] and narW [ECOLIN_RS08465] and narV [ECOLIN_RS08460]) or (narG [ECOLIN_RS07395] and narI [ECOLIN_RS07410] and narJ [ECOLIN_RS07405] and narH [ECOLIN_RS07400]) | -
DSBAO2: DsbA protein reoxidation reaction (anaerobic) | Periplasmic protein disulfide isomerase I (reduced) [periplasm] + Menaquinone 8 [cytosol] -> Periplasmic protein disulfide isomerase I (oxidized) [periplasm] + Menaquinol 8 [cytosol] | several | - | dsbB [ECOLIN_RS07165] and dsbA [ECOLIN_RS22250] | -
NO3R2bpp: Nitrate reductase (Menaquinol-8) (periplasm) | Menaquinol 8 [cytosol] + Nitrate [periplasm] -> H2O [periplasm] + Menaquinone 8 [cytosol] + Nitrite [periplasm] | several | 1.7.99.4 | napA [ECOLIN_RS12885] and napB [ECOLIN_RS12870] and napC [ECOLIN_RS12865] | -
NADH17pp: NADH dehydrogenase (menaquinone-8 & 3 protons) (periplasm) | 4 H+ [cytosol] + Menaquinone 8 [cytosol] + NADH [cytosol] -> 3 H+ [periplasm] + Menaquinol 8 [cytosol] + NAD+ [cytosol] | several | 1.6.5.3 | nuoK [ECOLIN_RS13240] and nuoM [ECOLIN_RS13230] and nuoF [ECOLIN_RS13265] and nuoH [ECOLIN_RS13255] and nuoL [ECOLIN_RS13235] and nuoA [ECOLIN_RS13285] and nuoN [ECOLIN_RS13225] and nuoB [ECOLIN_RS13280] and nuoG [ECOLIN_RS13260] and nuoI [ECOLIN_RS13250] and nuoC [ECOLIN_RS13275] and nuoJ [ECOLIN_RS13245] and nuoE [ECOLIN_RS13270] | -
TMAOR1pp: Trimethylamine N-oxide reductase (menaquinol 8) (periplasm) | Trimethylamine N-oxide [periplasm] + H+ [periplasm] + Menaquinol 8 [cytosol] -> Trimethylamine [periplasm] + H2O [periplasm] + Menaquinone 8 [cytosol] | several | - | (torA [ECOLIN_RS05205] and torC [ECOLIN_RS05200]) or (torZ [ECOLIN_RS10705] and torY [ECOLIN_RS10710]) | -
FDH5pp: Formate Dehydrogenase (menaquinone-8) (periplasm) | Formate [periplasm] + 2 H+ [cytosol] + Menaquinone 8 [cytosol] -> CO2 [periplasm] + H+ [periplasm] + Menaquinol 8 [cytosol] | several | - | fdoH [ECOLIN_RS22445] and fdoG [ECOLIN_RS22450] and fdoI [ECOLIN_RS22440] | -
DMSOR1pp: Dimethyl sulfoxide reductase (Menaquinol 8) (periplasm) | Dimethyl sulfoxide [periplasm] + Menaquinol 8 [cytosol] -> Dimethyl sulfide [periplasm] + H2O [periplasm] + Menaquinone 8 [cytosol] | several | - | torZ [ECOLIN_RS10705] and torY [ECOLIN_RS10710] | -
DMStex: Dimethyl sulfide transport via diffusion (extracellular to periplasm) | Dimethyl sulfide [extracellular space] <-> Dimethyl sulfide [periplasm] | several | - | phoE [ECOLIN_RS01820] or ompF [ECOLIN_RS04920] or ompN [ECOLIN_RS08090] or ompC [ECOLIN_RS12935] | -
CYTBD2pp: Cytochrome oxidase bd (menaquinol-8: 2 protons) (periplasm) | 2 H+ [cytosol] + Menaquinol 8 [cytosol] + 0.5 O2 [cytosol] -> H2O [cytosol] + 2 H+ [periplasm] + Menaquinone 8 [cytosol] | several | - | appC [ECOLIN_RS05140] and appB [ECOLIN_RS05145] | -
NTRIR4pp: Nitrite Reductase (Menaquinole-8, periplasm) | 2 H+ [periplasm] + 3 Menaquinol 8 [cytosol] + Nitrite [periplasm] -> Ammonium [periplasm] + 2 H2O [periplasm] + 3 Menaquinone 8 [cytosol] | several | - | nrfA [ECOLIN_RS23555] and nrfB [ECOLIN_RS23560] and nrfC [ECOLIN_RS23565] and nrfD [ECOLIN_RS23570] | -
TMAtex: Trimethylamine transport via diffusion (extracellular to periplasm) | Trimethylamine [extracellular space] <-> Trimethylamine [periplasm] | several | - | phoE [ECOLIN_RS01820] or ompF [ECOLIN_RS04920] or ompN [ECOLIN_RS08090] or ompC [ECOLIN_RS12935] | -
NO2tex: Nitrite transport via diffusion (extracellular to periplasm) | Nitrite [extracellular space] <-> Nitrite [periplasm] | several | - | phoE [ECOLIN_RS01820] or ompF [ECOLIN_RS04920] or ompN [ECOLIN_RS08090] or ompC [ECOLIN_RS12935] | -
NTRIR3pp: Nitrite Reductase (Ubiquinole-8, periplasm) | 2 H+ [periplasm] + Nitrite [periplasm] + 3 Ubiquinol-8 [cytosol] -> 2 H2O [periplasm] + Ammonium [periplasm] + 3 Ubiquinone-8 [cytosol] | several | - | nrfA [ECOLIN_RS23555] and nrfB [ECOLIN_RS23560] and nrfC [ECOLIN_RS23565] and nrfD [ECOLIN_RS23570] | -
NO2t2rpp: Nitrite transport in via proton symport, reversible (periplasm) | H+ [periplasm] + Nitrite [periplasm] <-> H+ [cytosol] + Nitrite [cytosol] | several | - | narK [ECOLIN_RS07390] or nirC [ECOLIN_RS19280] | -
NO3t7pp: Nitrate transport in via nitrite antiport (periplasm) | Nitrite [cytosol] + Nitrate [periplasm] -> Nitrite [periplasm] + Nitrate [cytosol] | several | - | narK [ECOLIN_RS07390] or narU [ECOLIN_RS08480] | -
NO3R1pp: Nitrate reductase (Ubiquinol-8) (periplasm) | 2 H+ [cytosol] + Nitrate [cytosol] + Ubiquinol-8 [cytosol] -> H2O [cytosol] + 2 H+ [periplasm] + Nitrite [cytosol] + Ubiquinone-8 [cytosol] | several | - | (narY [ECOLIN_RS08470] and narZ [ECOLIN_RS08475] and narW [ECOLIN_RS08465] and narV [ECOLIN_RS08460]) or (narG [ECOLIN_RS07395] and narI [ECOLIN_RS07410] and narJ [ECOLIN_RS07405] and narH [ECOLIN_RS07400]) | -
HYD3pp: Hydrogenase (Demethylmenaquinone-8: 2 protons) (periplasm) | 2-Demethylmenaquinone 8 [cytosol] + Hydrogen [cytosol] + 2 H+ [cytosol] -> 2-Demethylmenaquinol 8 [cytosol] + 2 H+ [periplasm] | several | 1.18.99.1 | (hyaB [ECOLIN_RS05115] and hyaC [ECOLIN_RS05120] and hyaA [ECOLIN_RS05110]) or (hybC [ECOLIN_RS17250] and hybO [ECOLIN_RS17265] and hybA [ECOLIN_RS17260] and hybB [ECOLIN_RS17255]) | -
TMAOR2pp: Trimethylamine N-oxide reductase (demethylmenaquinol 8) (periplasm) | 2-Demethylmenaquinol 8 [cytosol] + H+ [periplasm] + Trimethylamine N-oxide [periplasm] -> 2-Demethylmenaquinone 8 [cytosol] + H2O [periplasm] + Trimethylamine [periplasm] | several | - | (torA [ECOLIN_RS05205] and torC [ECOLIN_RS05200]) or (torZ [ECOLIN_RS10705] and torY [ECOLIN_RS10710]) | -
NADH18pp: NADH dehydrogenase (demethylmenaquinone-8 & 3 protons) (periplasm) | 2-Demethylmenaquinone 8 [cytosol] + 4 H+ [cytosol] + NADH [cytosol] -> 2-Demethylmenaquinol 8 [cytosol] + 3 H+ [periplasm] + NAD+ [cytosol] | several | 1.6.5.3 | nuoK [ECOLIN_RS13240] and nuoM [ECOLIN_RS13230] and nuoF [ECOLIN_RS13265] and nuoH [ECOLIN_RS13255] and nuoL [ECOLIN_RS13235] and nuoA [ECOLIN_RS13285] and nuoN [ECOLIN_RS13225] and nuoB [ECOLIN_RS13280] and nuoG [ECOLIN_RS13260] and nuoI [ECOLIN_RS13250] and nuoC [ECOLIN_RS13275] and nuoJ [ECOLIN_RS13245] and nuoE [ECOLIN_RS13270] | -
DMSOR2pp: Dimethyl sulfoxide reductase (Demethylmenaquinol 8) (periplasm) | 2-Demethylmenaquinol 8 [cytosol] + Dimethyl sulfoxide [periplasm] -> 2-Demethylmenaquinone 8 [cytosol] + Dimethyl sulfide [periplasm] + H2O [periplasm] | several | - | torZ [ECOLIN_RS10705] and torY [ECOLIN_RS10710] | -
HYD1pp: Hydrogenase (ubiquinone-8: 2 protons) (periplasm) | Hydrogen [cytosol] + 2 H+ [cytosol] + Ubiquinone-8 [cytosol] -> 2 H+ [periplasm] + Ubiquinol-8 [cytosol] | several | - | (hyaB [ECOLIN_RS05115] and hyaC [ECOLIN_RS05120] and hyaA [ECOLIN_RS05110]) or (hybC [ECOLIN_RS17250] and hybO [ECOLIN_RS17265] and hybA [ECOLIN_RS17260] and hybB [ECOLIN_RS17255]) or (hycD [ECOLIN_RS15210] and hycC [ECOLIN_RS15215] and hycB [ECOLIN_RS15220] and hycF [ECOLIN_RS15200] and hycE [ECOLIN_RS15205] and hycG [ECOLIN_RS15195]) | -
H2Otex: H2O transport via diffusion (extracellular to periplasm) | H2O [extracellular space] <-> H2O [periplasm] | several | - | ompG [ECOLIN_RS07925] or ompA [ECOLIN_RS05025] or ompC [ECOLIN_RS12935] or phoE [ECOLIN_RS01820] or ompN [ECOLIN_RS08090] or ompF [ECOLIN_RS04920] (can also be spontaneous) | -
O2tpp: O2 transport via diffusion (periplasm) | O2 [periplasm] <-> O2 [cytosol] | several | - | none (spontaneous) | -
THD2pp: NAD(P) transhydrogenase (periplasm) | 2 H+ [periplasm] + NADH [cytosol] + NADP+ [cytosol] -> 2 H+ [cytosol] + NAD+ [cytosol] + NADPH [cytosol] | several | 1.6.1.1 | pntB [ECOLIN_RS08950] and pntA [ECOLIN_RS08955] | -
XANtpp: Xanthine reversible transport (periplasm) | Xanthine [periplasm] <-> Xanthine [cytosol] | several | - | - | -
DAPtex: 1,5-Diaminopentane transport via diffusion (extracellular to periplasm) | 1,5-Diaminopentane [extracellular space] <-> 1,5-Diaminopentane [periplasm] | several | - | phoE [ECOLIN_RS01820] or ompF [ECOLIN_RS04920] or ompN [ECOLIN_RS08090] or ompC [ECOLIN_RS12935] | -
12PPDStex: (S)-Propane-1,2-diol transport via diffusion (extracellular to periplasm) | (S)-Propane-1,2-diol [extracellular space] <-> (S)-Propane-1,2-diol [periplasm] | several | - | phoE [ECOLIN_RS01820] or ompF [ECOLIN_RS04920] or ompN [ECOLIN_RS08090] or ompC [ECOLIN_RS12935] | -
12PPDStpp: (S)-Propane-1,2-diol facilitated transport (periplasm) | (S)-Propane-1,2-diol [periplasm] <-> (S)-Propane-1,2-diol [cytosol] | several | - | - | -
DDGLCNtex: 2-dehydro-3-deoxy-D-gluconate transport via diffusion (extracellular to periplasm) | 2-Dehydro-3-deoxy-D-gluconate [extracellular space] <-> 2-Dehydro-3-deoxy-D-gluconate [periplasm] | several | - | phoE [ECOLIN_RS01820] or ompF [ECOLIN_RS04920] or ompN [ECOLIN_RS08090] or ompC [ECOLIN_RS12935] | -
DDGLCNt2rpp: 2-dehydro-3-deoxy-D-gluconate transport via proton symport, reversible (periplasm) | 2-Dehydro-3-deoxy-D-gluconate [periplasm] + H+ [periplasm] <-> 2-Dehydro-3-deoxy-D-gluconate [cytosol] + H+ [cytosol] | several | - | kdgT [ECOLIN_RS22525] | -
GALURtex: D-galacturonate transport via diffusion (extracellular to periplasm) | D-Galacturonate [extracellular space] <-> D-Galacturonate [periplasm] | several | - | phoE [ECOLIN_RS01820] or ompF [ECOLIN_RS04920] or ompN [ECOLIN_RS08090] or ompC [ECOLIN_RS12935] | -
GALURt2rpp: D-galacturonate transport via proton symport, reversible (periplasm) | D-Galacturonate [periplasm] + H+ [periplasm] <-> D-Galacturonate [cytosol] + H+ [cytosol] | several | - | exuT [ECOLIN_RS17835] | -
GALtex: D-galactose transport via diffusion (extracellular to periplasm) | D-Galactose [extracellular space] <-> D-Galactose [periplasm] | several | - | phoE [ECOLIN_RS01820] or ompF [ECOLIN_RS04920] or ompN [ECOLIN_RS08090] or ompC [ECOLIN_RS12935] | -
GALt2pp: D-galactose transport in via proton symport (periplasm) | D-Galactose [periplasm] + H+ [periplasm] -> D-Galactose [cytosol] + H+ [cytosol] | several | - | galP [ECOLIN_RS16375] | -
GALabcpp: D-galactose transport via ABC system (periplasm) | ATP [cytosol] + D-Galactose [periplasm] + H2O [cytosol] -> ADP [cytosol] + D-Galactose [cytosol] + H+ [cytosol] + Phosphate [cytosol] | several | 3.6.3.17 | (mglC [ECOLIN_RS26150] and mglA [ECOLIN_RS26145] and mglB [ECOLIN_RS12580]) or (ytfQ [ECOLIN_RS24535] and ytfT [ECOLIN_RS24545] and ytfR [ECOLIN_RS24540] and yjfF [ECOLIN_RS24550]) | -
ACACt2pp: Acetoacetate transport via proton symport  (periplasm) | Acetoacetate [periplasm] + H+ [periplasm] <-> Acetoacetate [cytosol] + H+ [cytosol] | several | - | atoE [ECOLIN_RS12980] | -
GALCTtex: D-galactarte transport via diffusion (extracellular to periplasm) | D-Galactarate [extracellular space] <-> D-Galactarate [periplasm] | several | - | phoE [ECOLIN_RS01820] or ompF [ECOLIN_RS04920] or ompN [ECOLIN_RS08090] or ompC [ECOLIN_RS12935] | -
GALCTt2rpp: D-galactarte transport via proton symport, reversible (periplasm) | D-Galactarate [periplasm] + H+ [periplasm] <-> D-Galactarate [cytosol] + H+ [cytosol] | several | - | gudP [ECOLIN_RS15540] or garP [ECOLIN_RS17970] | -
GALCTNtex: D-galactonate transport via diffusion (extracellular to periplasm) | D-Galactonate [extracellular space] <-> D-Galactonate [periplasm] | several | - | phoE [ECOLIN_RS01820] or ompF [ECOLIN_RS04920] or ompN [ECOLIN_RS08090] or ompC [ECOLIN_RS12935] | -
GALCTNt2pp: D-galactonate transport via proton symport (periplasm) | D-Galactonate [periplasm] + H+ [periplasm] -> D-Galactonate [cytosol] + H+ [cytosol] | several | - | dgoT [ECOLIN_RS21260] | -
GALTtex: Galactitol transport via diffusion (extracellular to periplasm) | Galactitol [extracellular space] <-> Galactitol [periplasm] | several | - | phoE [ECOLIN_RS01820] or ompF [ECOLIN_RS04920] or ompN [ECOLIN_RS08090] or ompC [ECOLIN_RS12935] | -
GALTptspp: Galactitol transport via PEP:Pyr PTS (periplasm) | Galactitol [periplasm] + Phosphoenolpyruvate [cytosol] -> Galactitol 1-phosphate [cytosol] + Pyruvate [cytosol] | several | - | gatC [ECOLIN_RS12280] and ptsH [ECOLIN_RS13875] and gatA [ECOLIN_RS12290] and gatB [ECOLIN_RS12285] and ptsI [ECOLIN_RS13880] | -
GAMtex: D-glucosamine transport via diffusion (extracellular to periplasm) | D-Glucosamine [extracellular space] <-> D-Glucosamine [periplasm] | several | - | phoE [ECOLIN_RS01820] or ompF [ECOLIN_RS04920] or ompN [ECOLIN_RS08090] or ompC [ECOLIN_RS12935] | -
GAMptspp: D-glucosamine transport via PEP:Pyr PTS (periplasm) | D-Glucosamine [periplasm] + Phosphoenolpyruvate [cytosol] -> D-Glucosamine 6-phosphate [cytosol] + Pyruvate [cytosol] | several | - | ptsH [ECOLIN_RS13875] and ptsI [ECOLIN_RS13880] and manZ [ECOLIN_RS10120] and manX [ECOLIN_RS10110] and manY [ECOLIN_RS10115] | -